L-glutamate:NADP+ oxidoreductase (transaminating)
KEGG reaction R00114

[Equation]
2 L-Glutamate + NADP+ <=> L-Glutamine + 2-Oxoglutarate + NADPH + H+

[Compounds]
NADPH (C00005, C21H30N7O17P3)
NADP+ (C00006, C21H29N7O17P3)
L-Glutamate (C00025, C5H9NO4)
2-Oxoglutarate (C00026, C5H6O5)
L-Glutamine (C00064, C5H10N2O3)
H+ (C00080, H)

[Substrate-product pairs]
NADPH / NADP+ (RC00001)
L-Glutamate / 2-Oxoglutarate (RC00006)
L-Glutamate / L-Glutamine (RC00010)

[Pathways]
Alanine, aspartate and glutamate metabolism (map00250)
Nitrogen metabolism (map00910)
Metabolic pathways (map01100)
Biosynthesis of secondary metabolites (map01110)
Microbial metabolism in diverse environments (map01120)
Biosynthesis of amino acids (map01230)

[Enzymes]
2.6.1.54 pyridoxamine-phosphate transaminase (EC 1.4.1.13)

[Orthologs]
glutamate synthase (NADPH) large chain (gltB, K00265): E. coli gltB
glutamate synthase (NADPH) small chain (gltD, K00266): E. coli gltD

[Comment]
two-step reaction (see R00256+R00248)

[Cross-references]
RHEA: 15504
